Text mining of the figure suggests these Homo sapiens genes: VEGFA, VEGFB, PGF, EGLN1, HIF1A, VEGFD, EPO, VEGFC, EPAS1

Caption: Baicalein treatment in neurons activates class I PI3K/Akt to induce HIF1α-mediated Epo/VEGF expression with a minimal effective concentration at 35 nM. Its direct inhibition of 12/15-LOX additionally contributes to the induction of neuronal VEGF, but not Epo. In astrocytes where PHD2 is in low abundance and 12/15-LOX is lacking, high concentration of baicalein (35 μM in minimum) is required to activate class I PI3K/Akt. However, baicalein-induced upregulation of astrocytic Epo/VEGF is sensitive to LY294002 (LY) but not the selective class I PI3K inhibitors, suggesting that other LY294002-inhibitable protein kinases (PKs) mediate the effect. Furthermore, baicalein-induced astrocytic Epo expression is HIF1α-independent and possibly by HIF2α that reportedly mediates astrocytic Epo gene transcription and can also be stabilized when PHD2 is inhibited. Since brain neurons and astrocytes may access nanomolar and micromolar concentration of baicalein respectively when the compound is applied peripherally, the increased production of Epo and VEGF from both cell types may thus be converged to provide neuroprotection against excitotoxic or other neurotoxic insults.
Paper: Cell Type-Specific Dependency on the PI3K/Akt Signaling Pathway for the Endogenous Epo and VEGF Induction by Baicalein in Neurons versus Astrocytes. Yu-Yo Sun, et al. PLoS One. 2013;8(7):e69019. PMC3719842, F7
Pathway figure: Cell Type-Specific Dependency on the PI3K/Akt Signaling Pathway for the Endogenous Epo and VEGF Induction by Baicalein in Neurons versus Astrocytes
